Caption: Major areas of the ascending pain system and locations of plasticity. The diagram shows the basic anatomy of the ascending pain pathway with examples of locations where plasticity can occur, driving persistent pain. For instance, inflammation or injury to nociceptors can cause changes in the excitability and/or phenotype of these cells, causing them to fire action potentials to low-threshold stimuli and/or in the absence of any apparent stimulus (ectopic activity).
Paper: From Mechanism to Cure: Renewing the Goal to Eliminate the Disease of Pain. Theodore J Price, et al. Pain Med. 2018 Aug;19(8):1525-1549. PMC6084577, F2
Pathway figure: Major areas of the ascending pain system and locations of plasticity
